Reaction: Hydroxylamine + L-Alaninamide <-> NH3 + L-Alaninoylhydroxamic acid (SABIO-RK)

Rhodococcus sp.: amidase (EC 3.5.1.4). Source: Acyl transfer activity of an amidase from Rhodococcus sp. strain R312: formation of a wide range of hydroxamic acids (PMID 9687439).
  L-Alaninamide + Hydroxylamine => NH3 + L-Alaninoylhydroxamic acid; rate law Ping Pong Bi Bi; recombinant; pH 8, 22 °C; Km(Hydroxylamine) 0.025 M, concentration(L-Alaninamide) 0.1 M, concentration(Hydroxylamine) 0.5 M, concentration(unknown compound) 0.00165 mg/ml, kcat 66 s^-1, Km(L-Alaninamide) 0.012 M